MNXR185440: reaction in the MetaNetX namespace

Reaction: 2-Lysophosphatidylcholines (MNXM1108005) + H2O (WATER) = sn-glycerol 3-phosphocholine (MNXM1369256) + Carboxylates (MNXM496984)
Not balanced or not checked.
Compounds:
- 2-Lysophosphatidylcholines (MNXM1108005; seedM:cpd21879), C9H19NO7P*, charge 0, SMILES [*]C(=O)OC[C@@H](O)COP(=O)([O-])OCC[N+](C)(C)C
- H2O (WATER; mnx:WATER), H2O, charge 0, SMILES [H]O[H]
- sn-glycerol 3-phosphocholine (MNXM1369256; chebi:16870), C8H20NO6P, charge 0, SMILES C[N+](C)(C)CCOP(=O)([O-])OC[C@H](O)CO
- Carboxylates (MNXM496984; seedM:cpd26675), CHO2*, charge 0, SMILES [*]C(=O)O[H]

The same reaction in each source database:
- ModelSEED rxn43929: H2O + 2-Lysophosphatidylcholines = H+ + Glycerophosphocholine + Carboxylates
